Relations of Homo sapiens PRELID3B in Comparative Toxicogenomics Database, through Pathway Commons
Pathway Commons computed the links between genes from records about chemicals. Many just mean that two genes share a chemical or a treatment in the cited papers.

PRELID3B has its expression controlled by PPARA [PMID 19710929].
PRELID3B is affected by benzo[a]pyrene [PMID 27901495]; bisphenol A [PMID 29275510]; caffeine [PMID 35688186]; cyclosporin A [PMID 20106945]; deguelin [PMID 33512557]; dicrotophos [PMID 28302478]; doxorubicin [PMID 29803840]; phenobarbital [PMID 19159669]; pirinixic acid [PMID 19710929]; rotenone [PMID 33512557]; torcetrapib [PMID 23228038]; valproic acid [PMID 29154799]; vorinostat [PMID 27188386].